Pathway: FAD biosynthesis
Organism: Methanobrevibacter smithii (strain ATCC 35061 / DSM 861 / OCM 144 / PS)

Class: Cofactor biosynthesis

Sub-pathway: FAD from FMN
Step 1 of 1: FAD synthase, gene ribL (Msm_0859), UniProt A5ULI6, EC 2.7.7.2
  FMN + ATP + H(+) = FAD + diphosphate [RHEA:17237]
  Cofactors: a divalent metal cation
  Evidence for the pathway: by sequence model
